Cancer Cell Metabolism and the Modulating Effects of Nitric Oxide
Cancer Cell Metabolism and the Modulating Effects of Nitric Oxide. Ching-Fang Chang, et al. Free Radic Biol Med. ;79:324-336. PMC5275750, F1

In normoxia, hypoxia-inducible factor (HIF)-1α is hydroxylated by prolyl hydroxylase domain proteins (PHD), which uses oxygen and α-KG as substrates. Hydroxylated HIF-1α is recognized by von Hippel-Lindau (VHL), which facilitates HIF-1α ubiquitination, and such modification subjects HIF-1α to proteasomal degradation. Upregulation of HIF-1 signaling has been observed in many cancers caused by aberrant activation of PI3K/Akt/mTOR pathway leading to an increase of HIF-1α translation. The inhibition of PHD by decrease of α-KG, increase of competitive inhibitors, and inactivation of enzyme activity mediated by reactive oxidative species (ROS) or NO have been observed. In addition, loss-of-function mutation of VHL also contributes to HIF-1α stabilization. HIF-1α associates with HIF-1β and binds to the hypoxia response element (HRE) of promoters resulting in transcription of target genes, including those involved in glycolysis regulation. Herein, HIF-1α stabilization contributes to tumor glycolytic phenotype.

Possible Homo sapiens genes, matched automatically to the figure's text: VHL, MTOR, PI3
